Pathway figure: Emerging Molecular Dependencies of Mutant EGFR-Driven Non-Small Cell Lung Cancer
Paper: Emerging Molecular Dependencies of Mutant EGFR-Driven Non-Small Cell Lung Cancer. Dylan A. Farnsworth, et al. Cells. 2021 Dec;10(12):3553. PMC8699920, F1
Automatic matches of the figure's words to Homo sapiens gene names (unchecked): EGFR, PDK1, STAT3, GRB2

Caption: Methodology used to investigate factors that affect mutant EGFR dependency in NSCLC. (A) Commonly detected EGFR mutations in NSCLC patients. (B) Mutant EGFR drives signaling through the RAS/MAPK pathway, the PI3K/AKT pathway, and the STAT3 pathway. The combined result is a promotion of cell proliferation, cell survival, angiogenesis, and increased migration and invasion. (C) High throughput screening techniques used to identify dependencies of EGFR mutant NSCLC. EGFR mutant cells are screened by transducing them with lentivirus containing CRISPR guides, shRNAs, and/or ORFs of varying coverage across the genome. The cells are then treated with EGFR TKIs, left to proliferate, then harvested and sequenced, to which guides/shRNAs/ORFs are enriched or depleted in the population of cells that survives the selective pressure of EGFR TKIs. Determinants of EGFR dependency are also screened for by treating cells with a library of drugs or miRNA libraries in combination with EGFR TKIs and examining which drugs/miRNAs synergize with or antagonize EGFR inhibitors. EGFR dependencies are also investigated by using bioinformatics profiling approaches. Using sequencing data, gene protein interaction data, and drug-protein interaction maps, researchers can determine proteins that are associated with drug-resistant phenotypes and which drugs target those genes. (D) Cell lines used for the study of EGFR dependencies and their EGFR mutation status. Figure made with BioRender.
